A compound

Properties
* Formula: C17H22O4
* Exact mass: 290.1518
* Mol weight: 290.35

Classification
* Phytochemical compounds > Terpenoids > Sesquiterpenoids (C15) > Germacrenes

Name of this compound: Tulipinolide
KEGG compound C09564

Cross-references
* CAS: 24164-12-3
* PubChem: 11755
* ChEBI: 9776
* KNApSAcK: C00003378
* NIKKAJI: J17.344D
